# UDP-3-O-[3-hydroxymyristoyl] N-acetylglucosamine deacetylase / 3-hydroxyacyl-[acyl-carrier-protein] dehydratase
KEGG ortholog K16363
Symbol: lpxC-fabZ
EC: 3.5.1.108, 4.2.1.59

## Reactions catalysed
* (3R)-3-Hydroxybutanoyl-[acyl-carrier protein] <=> But-2-enoyl-[acyl-carrier protein] + H2O (R04428)
* (3R)-3-Hydroxydecanoyl-[acyl-carrier protein] <=> trans-Dec-2-enoyl-[acp] + H2O (R04535)
* (3R)-3-Hydroxyoctanoyl-[acyl-carrier protein] <=> trans-Oct-2-enoyl-[acp] + H2O (R04537)
* (3R)-3-Hydroxypalmitoyl-[acyl-carrier protein] <=> trans-Hexadec-2-enoyl-[acp] + H2O (R04544)
* (3R)-3-Hydroxytetradecanoyl-[acyl-carrier protein] <=> trans-Tetradec-2-enoyl-[acp] + H2O (R04568)
* UDP-3-O-(3-hydroxytetradecanoyl)-N-acetylglucosamine + H2O <=> UDP-3-O-(3-hydroxytetradecanoyl)-D-glucosamine + Acetate (R04587)
* (3R)-3-Hydroxyhexanoyl-[acyl-carrier protein] <=> trans-Hex-2-enoyl-[acp] + H2O (R04954)
* (3R)-3-Hydroxydodecanoyl-[acyl-carrier protein] <=> trans-Dodec-2-enoyl-[acp] + H2O (R04965)
* (3R)-3-Hydroxyacyl-[acyl-carrier protein] <=> trans-2,3-Dehydroacyl-[acyl-carrier protein] + H2O (R10208)

## Pathways
* Fatty acid biosynthesis (map00061)
* Lipopolysaccharide biosynthesis (map00540)
* Metabolic pathways (map01100)
* Fatty acid metabolism (map01212)

## Modules
* Fatty acid biosynthesis, elongation (M00083)
* KDO2-lipid A biosynthesis, Raetz pathway, non-LpxL-LpxM type (M00866)

## Functional classification
* KEGG Orthology (KO) > Brite Hierarchies > Protein families: metabolism > Lipopolysaccharide biosynthesis proteins
* KEGG Orthology (KO) > Brite Hierarchies > Protein families: metabolism > Lipid biosynthesis proteins
* Enzymes > 3. Hydrolases > 3.5  Acting on carbon-nitrogen bonds, other than peptide bonds > 3.5.1  In linear amides > 3.5.1.108  UDP-3-O-acyl-N-acetylglucosamine deacetylase
* Enzymes > 4. Lyases > 4.2  Carbon-oxygen lyases > 4.2.1  Hydro-lyases > 4.2.1.59  3-hydroxyacyl-[acyl-carrier-protein] dehydratase
* Lipopolysaccharide biosynthesis proteins > Lipid A
* Lipid biosynthesis proteins > Fatty acid synthase > Component type

## Cross-references
* COG: COG0774 COG0764
* GO: 0008759 0019171
